Left side:
- alpha-D-Glc-(1->3)-[L-alpha-D-Hep-(1->7)]-4-O-PO3(2-)-L-alpha-D-Hep-(1->3)-4-O-PO3(2-)-L-alpha-D-Hep-(1->5)-[alpha-Kdo-(2->4)]-alpha-Kdo-(2->6)-lipid A [glucosyl-heptosyl-(phosphonatoheptosyl)2-(KDO)2-lipid A(10−)]: CHEBI:62000; formula C137H240N2O68P4, charge -10; SMILES CCCCCCCCCCCCCC(=O)O[C@H](CCCCCCCCCCC)CC(=O)O[C@@H]1[C@@H](NC(=O)C[C@@H](CCCCCCCCCCC)OC(=O)CCCCCCCCCCC)[C@H](OC[C@H]2O[C@H](OP(=O)([O-])[O-])[C@H](NC(=O)C[C@H](O)CCCCCCCCCCC)[C@@H](OC(=O)C[C@H](O)CCCCCCCCCCC)[C@@H]2O)O[C@H](CO[C@]2(C(=O)[O-])C[C@@H](O[C@]3(C(=O)[O-])C[C@@H](O)[C@@H](O)[C@@H]([C@H](O)CO)O3)[C@@H](O[C@H]3O[C@H]([C@@H](O)CO)[C@@H](OP(=O)([O-])[O-])[C@H](O[C@H]4O[C@H]([C@@H](O)CO[C@H]5O[C@H]([C@@H](O)CO)[C@@H](O)[C@H](O)[C@@H]5O)[C@@H](OP(=O)([O-])[O-])[C@H](O[C@H]5O[C@H](CO)[C@@H](O)[C@H](O)[C@H]5O)[C@@H]4O)[C@@H]3O)[C@@H]([C@H](O)CO)O2)[C@H]1OP(=O)([O-])[O-]
- UDP-alpha-D-galactose [UDP-α-D-galactose(2−)]: CHEBI:66914; formula C15H22N2O17P2, charge -2; SMILES O=c1ccn([C@@H]2O[C@H](COP(=O)([O-])OP(=O)([O-])O[C@H]3O[C@H](CO)[C@H](O)[C@H](O)[C@H]3O)[C@@H](O)[C@H]2O)c(=O)[nH]1
Right side:
- alpha-D-Gal-(1->6)-alpha-D-Glc-(1->3)-[L-alpha-D-Hep-(1->7)]-4-O-PO3(2-)-L-alpha-D-Hep-(1->3)-4-O-PO3(2-)-L-alpha-D-Hep-(1->5)-[alpha-Kdo-(2->4)]-alpha-Kdo-(2->6)-lipid A [galactosyl-glucosyl-heptosyl-(phosphonatoheptosyl)2-(KDO)2-lipid A(10−)]: CHEBI:62001; formula C143H250N2O73P4, charge -10; SMILES CCCCCCCCCCCCCC(=O)O[C@H](CCCCCCCCCCC)CC(=O)O[C@@H]1[C@@H](NC(=O)C[C@@H](CCCCCCCCCCC)OC(=O)CCCCCCCCCCC)[C@H](OC[C@H]2O[C@H](OP(=O)([O-])[O-])[C@H](NC(=O)C[C@H](O)CCCCCCCCCCC)[C@@H](OC(=O)C[C@H](O)CCCCCCCCCCC)[C@@H]2O)O[C@H](CO[C@]2(C(=O)[O-])C[C@@H](O[C@]3(C(=O)[O-])C[C@@H](O)[C@@H](O)[C@@H]([C@H](O)CO)O3)[C@@H](O[C@H]3O[C@H]([C@@H](O)CO)[C@@H](OP(=O)([O-])[O-])[C@H](O[C@H]4O[C@H]([C@@H](O)CO[C@H]5O[C@H]([C@@H](O)CO)[C@@H](O)[C@H](O)[C@@H]5O)[C@@H](OP(=O)([O-])[O-])[C@H](O[C@H]5O[C@H](CO[C@H]6O[C@H](CO)[C@H](O)[C@H](O)[C@H]6O)[C@@H](O)[C@H](O)[C@H]5O)[C@@H]4O)[C@@H]3O)[C@@H]([C@H](O)CO)O2)[C@H]1OP(=O)([O-])[O-]
- UDP [UDP(3−)]: CHEBI:58223; formula C9H11N2O12P2, charge -3; SMILES O=c1ccn([C@@H]2O[C@H](COP(=O)([O-])OP(=O)([O-])[O-])[C@@H](O)[C@H]2O)c(=O)[nH]1
- H(+) [hydron]: CHEBI:15378; formula H, charge 1; SMILES [H+]
Reaction SMILES (left to right): [H][C@]1([C@H](O)CO)O[C@@](O[C@@H]2C[C@](OC[C@H]3O[C@@H](OC[C@H]4O[C@H](OP(=O)([O-])[O-])[C@H](NC(=O)C[C@H](O)CCCCCCCCCCC)[C@@H](OC(=O)C[C@H](O)CCCCCCCCCCC)[C@@H]4O)[C@H](NC(=O)C[C@@H](CCCCCCCCCCC)OC(=O)CCCCCCCCCCC)[C@@H](OC(=O)C[C@@H](CCCCCCCCCCC)OC(=O)CCCCCCCCCCCCC)[C@@H]3OP(=O)([O-])[O-])(C(=O)[O-])O[C@]([H])([C@H](O)CO)[C@@H]2O[C@H]2O[C@H]([C@@H](O)CO)[C@@H](OP(=O)([O-])[O-])[C@H](O[C@H]3O[C@H]([C@@H](O)CO[C@H]4O[C@H]([C@@H](O)CO)[C@@H](O)[C@H](O)[C@@H]4O)[C@@H](OP(=O)([O-])[O-])[C@H](O[C@H]4O[C@H](CO)[C@@H](O)[C@H](O)[C@H]4O)[C@@H]3O)[C@@H]2O)(C(=O)[O-])C[C@@H](O)[C@H]1O.O=C1C=CN([C@@H]2O[C@H](COP(=O)([O-])OP(=O)([O-])O[C@H]3O[C@H](CO)[C@H](O)[C@H](O)[C@H]3O)[C@@H](O)[C@H]2O)C(=O)N1>>[H][C@]1([C@H](O)CO)O[C@@](O[C@@H]2C[C@](OC[C@H]3O[C@@H](OC[C@H]4O[C@H](OP(=O)([O-])[O-])[C@H](NC(=O)C[C@H](O)CCCCCCCCCCC)[C@@H](OC(=O)C[C@H](O)CCCCCCCCCCC)[C@@H]4O)[C@H](NC(=O)C[C@@H](CCCCCCCCCCC)OC(=O)CCCCCCCCCCC)[C@@H](OC(=O)C[C@@H](CCCCCCCCCCC)OC(=O)CCCCCCCCCCCCC)[C@@H]3OP(=O)([O-])[O-])(C(=O)[O-])O[C@]([H])([C@H](O)CO)[C@@H]2O[C@H]2O[C@H]([C@@H](O)CO)[C@@H](OP(=O)([O-])[O-])[C@H](O[C@H]3O[C@H]([C@@H](O)CO[C@H]4O[C@H]([C@@H](O)CO)[C@@H](O)[C@H](O)[C@@H]4O)[C@@H](OP(=O)([O-])[O-])[C@H](O[C@H]4O[C@H](CO[C@H]5O[C@H](CO)[C@H](O)[C@H](O)[C@H]5O)[C@@H](O)[C@H](O)[C@H]4O)[C@@H]3O)[C@@H]2O)(C(=O)[O-])C[C@@H](O)[C@H]1O.O=C1C=CN([C@@H]2O[C@H](COP(=O)([O-])OP(=O)([O-])[O-])[C@@H](O)[C@H]2O)C(=O)N1.[H+]
Status: approved, chemically balanced.

Enzymes curated in Swiss-Prot (2 proteins, 2 organisms):
- Escherichia coli (strain K12): waaB, Lipopolysaccharide 1,6-galactosyltransferase (P27127; experimental; PMID:24479701)
- Salmonella typhimurium (strain LT2 / SGSC1412 / ATCC 700720): waaB, Lipopolysaccharide 1,6-galactosyltransferase (Q06994; experimental; PMID:6403519)

These participants make up RHEA:29959: alpha-D-Glc-(1->3)-[L-alpha-D-Hep-(1->7)]-4-O-PO3(2-)-L-alpha-D-Hep-(1->3)-4-O-PO3(2-)-L-alpha-D-Hep-(1->5)-[alpha-Kdo-(2->4)]-alpha-Kdo-(2->6)-lipid A + UDP-alpha-D-galactose = alpha-D-Gal-(1->6)-alpha-D-Glc-(1->3)-[L-alpha-D-Hep-(1->7)]-4-O-PO3(2-)-L-alpha-D-Hep-(1->3)-4-O-PO3(2-)-L-alpha-D-Hep-(1->5)-[alpha-Kdo-(2->4)]-alpha-Kdo-(2->6)-lipid A + UDP + H(+)
Cross-references: EcoCyc RXN0-5124; MetaCyc RXN0-5124
